LIPE: pathway-derived functional interactions
Reactome functional interaction network. Organism: Homo sapiens.

LIPE is acted on by [catalysis] PRKACA, PRKACB, PRKACG.
LIPE is acted on by [expression control] PPARA.
LIPE is functionally linked, without direction, to [same complex, shared input] FABP4.